Organism: Homo sapiens

Regulation collected from pathway and interaction resources:
Signalling regulators without a cited paper, each acts on [this gene product]: CHEK1 [HPRD, PhosphoSite, iPTMnet, phosphoELM]
FOXP3 (Forkhead box protein P3) regulates transcription of [this gene product] [HTRIdb; PMID 20554955]
Phosphorylation at Ser166 by CHEK1 [HPRD, PhosphoSite, phosphoELM]
Binding partners, no direction known: ATXN1 [HPRD, IntAct; PMID 16713569, 32814053]; EHMT2 [HPRD, InnateDB; PMID 16189514]

Intercellular roles and location: intracellular

Target: PRRC2B
Identifier: Q5JSZ5
Protein name: Translational regulator PRRC2B